# ARHGAP18
Organism: Homo sapiens
Identifier: Q8N392
Protein name: Rho GTPase-activating protein 18

Regulation collected from pathway and interaction resources:
ATR (Serine/threonine-protein kinase ATR) acts on ARHGAP18 [SPIKE; PMID 18077418]
PKN3 (Serine/threonine-protein kinase N3) activates ARHGAP18 [SIGNOR, Sparser; PMID 33092266]
AR (Androgen receptor) regulates transcription of ARHGAP18 [HTRIdb; PMID 20610535]
FOXP3 (Forkhead box protein P3) regulates transcription of ARHGAP18 [HTRIdb; PMID 20554955]
HIF1A (Hypoxia-inducible factor 1-alpha) regulates transcription of ARHGAP18 [HTRIdb; PMID 19828020]
Phosphorylation at Thr154 by PKN3 [SIGNOR, Sparser; PMID 33092266]
Phosphorylation at Ser156 by PKN3 [SIGNOR, Sparser; PMID 33092266]
Phosphorylation at Thr158 by PKN3 [SIGNOR, Sparser; PMID 33092266]
Binding partners, no direction known: MPHOSPH6 [HPRD, SPIKE; PMID 15231747, 17145710]; PALS2 [HPRD, SPIKE; PMID 15231747]

Intercellular roles and location: intracellular